Reaction: (E)-phenylacetaldehyde oxime (MNXM1108058) + CO2 (MNXM13) + 2 NADP(+) (MNXM5) + 3 H2O (WATER) = 2 H(+) (MNXM1) + 2 O2 (MNXM735438) + 2 NADPH (MNXM738702) + L-phenylalanine (MNXM741664)
Mass and charge balanced.

The same reaction in each source database:
- SABIO-RK: 2 H+ + L-Phenylalanine + 2 NADPH + 2 O2 = 3 H2O + 2 NADP+ + CO2 + (E)-Phenylacetaldoxime
- ModelSEED: 2 NADPH + 2 O2 + L-Phenylalanine + 2 H+ = 3 H2O + 2 NADP + CO2 + (E)-Phenylacetaldoxime

Names: L-phenylalanine,NADPH:oxygen oxidoreductase (N-hydroxylating); R09578; phenylalanine N-monooxygenase
EC numbers: 1.14.13.124 (Transferred entry: 1.14.14.40); 1.14.14.40 (phenylalanine N-monooxygenase)
Source identifiers: SABIO-RK 13084, ModelSEED rxn16422
MetaNetX MNXR191829
